Mechanism for the control of maltose uptake
An integrated transport mechanism of the maltose ABC importer. Rebecca Mächtel, et al. Res Microbiol. 2019 Nov-Dec;170(8):321-337. PMC6906923, F7

Mechanism for the control of maltose uptake. A, Schematic model of the inducer exclusion mechanism. PTS permeases facilitate PTS sugar uptake into the cell. EIIAglc is dephosphorylated, interacts with NBD and RD from different monomers of MalK, and is anchored to the inner leaflet of the membrane. The maltose transporter MalFGK2 is thus trapped in an inactive conformation and maltodextrins uptake is inhibited. Consequently, maltodextrins (e.g. maltose, maltotriose) cannot further induce the maltose system by promoting the expression of malA and malB genes. B, Representation of the MalT positive regulation. In the absence of PTS sugars, the equilibrium of EIIAglc is shifted towards its phosphorylated state (EIIAglc-P) which cannot interact with MalK; therefore, transport can occur. Under these conditions, maltose induces the expression of malA and malB regions through its channeling into a metabolic pathway mediated by MalT-inducible enzymes. MalT is released from MalK and can be activated by (cognate) maltotriose imported or produced from the maltodextrin metabolism. MalT multimerization (upon its activation) allows its binding to the malA and malB promoters thereby inducing gene transcription. Of note, the divergent operon that belongs to the malA region and contains the malT gene is not shown, since it does not belong to the maltose regulon. Moreover, MalT-inducible operons located in other loci than malA and malB are also not shown for simplicity.
